# EPM2A
Organism: Homo sapiens
Identifier: O95278
Protein name: Laforin

Regulation collected from pathway and interaction resources:
1. NHLRC1 (E3 ubiquitin-protein ligase NHLRC1) inhibits EPM2A [BioGRID, HINT, IntAct, Lit-BM-17, SIGNOR, Wang; PMID 21505799, 26546463, 15930137, 16115820, 18029386, 22578008, 23922729, 26648032, 30041081, 33961781, 18617530]
2. PRKAA1+PRKAA2+PRKAB1+PRKAB2+PRKAG1+PRKAG2+PRKAG3 complex activates EPM2A [SIGNOR; PMID 18029386, 21728993]
3. PRKAA1 (5'-AMP-activated protein kinase catalytic subunit alpha-1) acts on EPM2A [PhosphoSite, iPTMnet; PMID 21728993]
4. PRKAA2 (5'-AMP-activated protein kinase catalytic subunit alpha-2) acts on EPM2A [dbPTM; PMID 21728993]
5. PRKAB1 (5'-AMP-activated protein kinase subunit beta-1) acts on EPM2A [dbPTM; PMID 21728993]
6. AR (Androgen receptor) regulates transcription of EPM2A [HTRIdb; PMID 20610535]
7. Phosphorylation at Ser25 by PRKAB1 [SIGNOR, dbPTM; PMID 21728993]; PRKAA2 [SIGNOR, dbPTM; PMID 21728993]; PRKAG2 [PhosphoSite, SIGNOR; PMID 21728993]; PRKAG1 [PhosphoSite, SIGNOR; PMID 21728993]; PRKAG3 [PhosphoSite, SIGNOR; PMID 21728993]; PRKAA1 [PhosphoSite, SIGNOR; PMID 21728993]; PRKAB2 [PhosphoSite, SIGNOR; PMID 21728993]
8. Binding partners, no direction known: EPM2A [HINT, Lit-BM-17; PMID 14532330, 23922729, 25538239, 25544560, 26493215, 30041081, 18617530]; EPM2A [HINT, Lit-BM-17; PMID 14532330, 23922729, 25538239, 25544560, 26493215, 30041081, 18617530]; PPP1R3D [HINT, Lit-BM-17; PMID 23624058, 30041081]

Intercellular roles and location: intracellular